LndYR - Streptomycetaceae
Streptomycetaceae, RegPrecise 3

Biological process: Antibiotic resistance
Regulator family: GntR/Others
Regulator type: Transcription factor
Genomes: Streptomyces coelicolor A3(2) (3 genes); Streptomyces avermitilis MA-4680 (4 genes); Streptomyces griseus subsp. griseus NBRC 13350 (9 genes); Streptomyces scabiei 87.22 (7 genes)
Most common sites: CTTTCACTACTCAATTAGTGAAAG, CTTCTACTAATGAATTAATGAAAG, ATTCCATTAATTGACTAATGGAAT, ATAGTGCTAGGCAACTAGATAAAT, AAATCACTAGTCGACTAGTGAATT

Regulated gene orthologs, most conserved first:
- lndYR (Transcriptional regulator of landomycin production, GntR family): 4 of 4 genomes (SCO0823, SAV_4065, SGR_3238, SCAB_49471)
- lndWA (Landomycin ABC transporter, ATP-binding protein): 4 of 4 genomes (SCO0824, SAV_4066, SGR_3236, SCAB_49461)
- lndWP (Landomycin ABC transporter, permease protein): 4 of 4 genomes (SCO0825, SAV_4067, SGR_3237, SCAB_49451)
